Organism: Clostridium phytofermentans ISDg
Source: RegPrecise 3
Regulator type: RNA regulatory element
Size: 1 genes in 1 operons
Method: comparative genomics reconstruction; positions are relative to the first gene's start codon

Regulated operons:
- tyrZ. Element: CATAGGCTATGATAA... at -425 (score 108). Genes: tyrZ: Tyrosyl-tRNA synthetase (EC 6.1.1.1) ## cluster 2.

Regulon: T-box(Tyr) regulon
Biological process: Amino acid metabolism
Effector: Tyr-tRNA
Regulator family: RF00230
Regulog: T-box(Tyr) - Clostridiaceae
